Combination of Pirfenidone and Andrographolide Ameliorates Hepatic Stellate Cell Activation and Liver Fibrosis by Mediating TGFB/Smad Signaling Pathway
Combination of Pirfenidone and Andrographolide Ameliorates Hepatic Stellate Cell Activation and Liver Fibrosis by Mediating TGF-β/Smad Signaling Pathway. Guang Xu, et al. Anal Cell Pathol (Amst). 2024;2024:2751280. PMC11213636, F7

The proposed mechanism of PFD and/or AGP ameliorates hepatic stellate cell activation and liver fibrosis by mediating the TGF-β/Smad signaling pathway.

Automatic matches of the figure's words to Homo sapiens gene names (unchecked): SMAD2, SMAD3, SMAD4
